# NAD-dependent histone deacetylase SIR2 (SIR2, UniProt P06700)

Organism: Saccharomyces cerevisiae S288C
EC: 3.5.1.-

## Function
NAD-dependent deacetylase, which participates in a wide range of cellular events including chromosome silencing, chromosome segregation, DNA recombination and the determination of life span. Involved in transcriptional repression of the silent mating-type loci HML and HMR and telomeric silencing via its association with SIR3 and SIR4. Plays a central role in ribosomal DNA (rDNA) silencing via its association with the RENT complex, preventing hyperrecombination, and repressing transcription from foreign promoters, which contributes to extending life span. Probably represses transcription via the formation of heterochromatin structure, which involves the compaction of chromatin fiber into a more condensed form, although this complex in at least one case can still bind euchromatic levels of positive transcription regulators. Although it displays some NAD-dependent histone deacetylase activity on histone H3K9Ac and H3K14Ac and histone H4K16Ac in vitro, such activity is unclear in vivo and may not be essential.

## Reactions catalysed
NAD + Water + [histone]-N6-acetyl-L-lysine => 3''-O-acetyl-ADP-ribose +  a [histone]-L-lysine + Niacinamide